EC 3.1.1.8: cholinesterase (BRENDA) (part 21 of 26)
Reaction: an acylcholine + H2O = choline + a carboxylate

Source tissue (continued):
- plasma; Gallus gallus, Mus musculus, Homo sapiens, Equus sp., Sus scrofa [Saeed 1980, Brown 1981, Masson 1988, Darvesh 2001, Koetzner 2002, Masson 2003, Ashani 2004, Grigoryan 2008b, Darvesh 2008, Carolan 2008, Saxena 2008, Kolarich 2008, Worek 2008, Musilek 2010, Katalinic 2010]
- plasma cell (low enzyme level); Sparus aurata [Albendin 2017]
- root; Vigna radiata var. radiata, Solanum melongena [Riov 1973, Fluck 1975]
- serum; Felis catus, Homo sapiens, Equus caballus, Gallus gallus, Columba livia, Alectoris rufa, Platyrrhini, Rattus norvegicus, Equus sp., Mus musculus [Ecobichon 1974, Reiner 1995, Main 1972, Lee 1973, Main 1974, Alsen 1975, Lockridge 1978, Brown 1981, Kovacs 1982, Järv 1982, Ralston 1983, Prody 1987, Treskatis 1992, Khattab 1993, Rao 1993, Graham 1995, Bhanumathy 1998, Golicnik 2002, Wierdl 2000, Boeck 2002, Platteborze 2000, Primozic 2003, Rozengart 2002, Cengiz 2002, Bailey 2005]
- serum; further papers [Zhan 2005, Lin 2005, Rozengart 2004, Chiou 2005, Ngamelue 2007, Piazzi 2007, Boopathy 2007, Chiou 2007, Rozengart 2007, Kamal 2007, Chiou 2008, Yuecel 2008, Pan 2008, Jun 2008, Rizzo 2009, Belluti 2008, Jia 2008, Ahmed 2008, Al-Aboudi 2008, Podoly 2008, Orhan 2008b, Orhan 2008c, Debord 2009, Jung 2009, Orhan 2009]
- serum; further papers [Takahashi 2010, Schulze 2010, Huang 2010, Chen 2011, Moralev 2010, Rozengart 2010, Basova 2010, Dingova 2014, Wamser 2013, Vinsova 2014, Torres 2012, Ali 2018, Fogle 2016, Sultana 2017, Wieckowska 2015, Liu 2017, Mohammed 2017, Nakayama 2017, Begum 2018, Lockridge 2018, Ali 2017]
- serum (2 components); Rattus norvegicus [Dave 2000]
- serum (BuChE activity is markedly lower in serum of mdx-mice than in wild-type mouse serum, overview); Mus musculus [Anglister 2008]
- SH-SY5Y cell; Homo sapiens [Kosak 2018]
- skeletal muscle; Mus musculus, Anguilla anguilla [Anglister 2008, Valbonesi 2011]
- skeletal muscle (BChE is responsible for 30% of total cholinesterase in muscle); Pseudopleuronectes yokohamae [Jung 2007]
- skin; Homo sapiens [Schallreuter 2007]
- smooth muscle; Homo sapiens [Petrov 2018]
- superior cervical ganglion (SCG); Rattus norvegicus [Vigny 1978]
- thalamus; Homo sapiens [Kosak 2018]
- tooth (in cells of enamel-free area, dental follicle and pulp, high activity in the cervical loop gradually wanes as dental epithelium differentiates into ameloblasts, overview); Mus musculus [Ko 2007]
- uterus (uterine horns); Mus musculus [Medina 1993]

Post-translational modification:
- glycoprotein; Equus caballus [Wierdl 2000]
- glycoprotein (butyrylcholinesterase is a highly glycosylated protein and possesses nine potential N-glycosylation sites, mainly mono- and disialylated N-glycans are present on this glycoprotein, containing sialic acids with alpha2,6- and alpha2,3 linkages, detailed overview); Homo sapiens [Kolarich 2008]
- glycoprotein (contains nine N-glycosylation sites per catalytic subunit); Homo sapiens [Trovaslet 2013]
- glycoprotein (nine N-glycosylation sites); Homo sapiens [Nachon 2002]
- glycoprotein (site-specific N-glycosylation analysis of human recombinant butyrylcholinesterase expressed in Nicotiana benthamiana, site-specific N-glycosylation profile of the purified BChE, mass spectrometric analysis, overview. The N-glycans are assigned based on the numbers of hexose, N-acetylhexoseamine, fucose, and xylose (Hex, HexNAc, fucose, xylose) in the structure. Several different classes of N-glycans are identified, including oligomannose, paucimannose, and complex structures. A significant percentage of the complex glycans contains plant specific sugars, beta-1,2-xylose and core alpha-1,3-fucose. While hBChE has a homogeneous N-glycan profile predominantly consisting of biantennary, mono- and disialylated structures (over 85%). Seven out of the ten potential N-glycosylation sites are occupied by N-glycans. Five of these sites (Asn57, Asn241, Asn256, Asn341, and Asn455) are represented by individual glycopeptides. Sites Asn17, Asn107, Asn481, and Asn486 are unoccupied); Homo sapiens [Alkanaimsh 2019]
- glycoprotein (site-specific and overall N-glycan structures on recombinant rBChE, glycosylation sites are N47, N241, N256, N341, N481, N455, N485, N481, and N486); Oryza sativa [Corbin 2018]
- glycoprotein (six Asn-linked glycans on Asn57, Asn106, Asn241, Asn256, Asn341 and Asn485, Asn485 is not glycosylated in wild-type BChE, but is glycosylated in the 4-sugars-off mutant lacking the four glycosylation sites at Asn17, Asn455, Asn481 and Asn486 through deletion); Homo sapiens [Ngamelue 2007]
- glycoprotein (the deleted glycosylation sites N17/455/481/486 unmask N485 for glycosylation, so that the recombinant HuBChE contains 6 glycans. N485 is not glycated in native plasma-derived HuBChE); Homo sapiens [Lockridge 2018]
- side-chain modification (17.4% carbohydrate, including 3.2% N-acetylneuraminic acid); Equus caballus [Main 1974]
- side-chain modification (3.8% carbohydrate mBuChE1, 3.2% carbohydrate mBuChE2); Oryctolagus cuniculus [Rush 1980]

Variants:
- Djche1 and Djche2 knockdown by dsRNA and RNAi; Dugesia japonica [Hagstrom 2018]
- construction of a a quadruple mutant cocaine hydrolase CocH with improved catalytic efficiency for cocaine, the mutant enzyme is expressed as albumin fusion protein and introduced in rats, male and female Wistar rats, showing enzyme activity but also high enzyme decay rates; Homo sapiens [Gao 2008]
- generation of a truncated L530stop, 4 sugars off HuBChE mutant. The deleted glycosylation sites N17/455/481/486 unmask N485 for glycosylation, so that the rHuBChE contains 6 glycans. N485 is not glycated in plasma-derived HuBChE; Homo sapiens [Lockridge 2018]
- genotyping in Southern Brasilian population and polymorpshisms of the BCHE alleles, overview; Homo sapiens [Mikami 2008]
- mutant with only 5 N-glycosylation sites; Homo sapiens [Nachon 2002]
- mutation of a conserved arginine in neuroligin and BChE induces misfolding and retention in the endoplasmic reticulum; Homo sapiens [Massoulie 2008]
- preparation of copolymer-rhBChE complexes (C-BCs) based on one of nine different copolymers, from combinations of three molecular weights (MW) of poly-L-lysine (PLL, high MW, 30-70 kDa, medium MW, 15-30 kDa, low MW, 4-15 kDa) and three grafting ratios of poly(ethylene glycol) (PEG, 2:1, 10:1, 20:1) for complexing of the enzyme as improved bioscavenger for organophosphorus toxicants, method evaluation, overview. Similar sensitivity to in vitro inhibition of BChE activity is noted with the free enzyme and various C-BCs; Homo sapiens [Pope 2015]
- recombinant regulated BChE (rrBChE) differs from the wild-type in that it contains plant-type complex N-glycans, including an alpha-1,3 linked core fucose, and a beta-1,2 xylose, and lacking a terminal sialic acid. Despite this difference, rrBChE is demonstrated to be an effective stoichiometric bioscavenger for five different organophosphorous nerve agents in vitro; Oryza sativa [Corbin 2018]
- A184V (naturally occuring mutation in exon 2); Homo sapiens [Mikami 2008]
- A199S/F227A/S287G/A328W/E441D (the mutant has significantly lower kcat and KM values against acetylcholine than the wild type enzyme); Homo sapiens [Xue 2011]
- A199S/F227A/S287G/A328W/Y332G/E441D (the mutant has significantly lower kcat and KM values against acetylcholine than the wild type enzyme); Homo sapiens [Xue 2011]
- A199S/S287G/A328W/Y332G (the mutant has significantly lower kcat and KM values against acetylcholine than the wild type enzyme); Homo sapiens [Xue 2011]
- A277W (mutation does not affect binding of E2020); Homo sapiens [Saxena 2003]
- A328C (the mutation leads to hysteresis with butyrylthiocholine); Homo sapiens [Masson 2012]
- A328F (altered Ki for E2020); Homo sapiens [Saxena 2003]
- A328F (mutant enzyme retains activity at pH 5 under conditions of excess substrate similar to the wild-type enzyme); Homo sapiens [Masson 2003]
- A328F (no substrate activation); Homo sapiens [Masson 2001]
- A328F (the mutant is more sensitive to aryl phenothiazine carbamate inhibitors and deactivation, i.e. 4-biphenyl phenothiazine carbamate, compared to the wild-type enzyme); Homo sapiens [Darvesh 2008]
- A328G (mutant enzyme retains activity at pH 5 under conditions of excess substrate similar to the wild-type enzyme); Homo sapiens [Masson 2003]
- A328I (mutant enzyme retains activity at pH 5 under conditions of excess substrate similar to the wild-type enzyme); Homo sapiens [Masson 2003]
- A328W (increased kcat); Homo sapiens [Sun 2002]
- A328W (mutant enzyme retains activity at pH 5 under conditions of excess substrate similar to the wild-type enzyme); Homo sapiens [Masson 2003]
- A328W (the mutant is more sensitive to aryl phenothiazine carbamate inhibitors and deactivation, i.e. 4-biphenyl phenothiazine carbamate, compared to the wild-type enzyme); Homo sapiens [Darvesh 2008]
- A328W/Y332A (mutant reduces cocain burden in tissues, accelerates plasma clearance by 20fold and prevents cocaine-induced hyperactivity in mice); Homo sapiens [Sun 2002]
- A328W/Y332A (the engineered recombinant cocaine hydrolase displays increased cocaine hydrolysis ability and increased affinity to the organophosphate pesticides paraoxon and malaoxon compared to the wild-type enzyme, overview); Homo sapiens [Geyer 2008]
- A328Y (Ki for E2020 similar to wild-type enzyme); Homo sapiens [Saxena 2003]
- A328Y (mutant enzyme retains activity at pH 5 under conditions of excess substrate similar to the wild-type enzyme); Homo sapiens [Masson 2003]
- A328Y (no substrate activation); Homo sapiens [Masson 2001]
- A328Y (the mutant is more sensitive to aryl phenothiazine carbamate inhibitors and deactivation, i.e. 4-biphenyl phenothiazine carbamate, compared to the wild-type enzyme); Homo sapiens [Darvesh 2008]
- A539T (K-variant); Homo sapiens [Altamirano 2000]
- A539T (naturally occuring mutation in exon 4); Homo sapiens [Mikami 2008]
- A539T (the mutant is more sensitive to aryl phenothiazine carbamate inhibitors and deactivation, i.e. 4-biphenyl phenothiazine carbamate, compared to the wild-type enzyme); Homo sapiens [Darvesh 2008]
- D70G (7-20fold increase in Km-value); Homo sapiens [Masson 2004b]
- D70G (altered Ki for E2020); Homo sapiens [Saxena 2003]

References:
[Ecobichon 1974] Ecobichon, D.J. Characterization of the esterases of feline serum (1974), Can. J. Biochem., 52, 1073-1078.
[Reiner 1995] Reiner, E.; Simeon-Rudolf, V.; Skrinjaric-Spoljar, M. Catalytic properties and distribution profiles of paraoxonase and cholinesterase phenotypes in human sera (1995), Toxicol. Lett., 82/83, 447-452.
[Main 1972] Main, A.R.; Tarkan, E.; Aull, J.L.; Soucie, W.G. Purification of horse serum cholinesterase by preparative polyacrylamide gel electrophoresis (1972), J. Biol. Chem., 247, 566-571.
[Riov 1973] Riov, J.; Jaffe, M.J. Cholinesterases from plant tissues (1973), Plant Physiol., 51, 520-528.
[Lee 1973] Lee, J.C.; Harpst, J.A. Physical properties and subunit structure of butyrylcholinesterase from horse serum (1973), Biochemistry, 12, 1622-1630.
[Main 1974] Main, A.R.; Soucie, W.G.; Buxton, I.L.; Arinc, E. The purification of cholinesterase from horse serum (1974), Biochem. J., 143, 733-744.
[Fluck 1975] Fluck, R.A.; Jaffe, M.J. Cholinesterase from plant tissues. VI. Preliminary characterization of the enzyme from Solanum melongena L. and Zea mays L. (1975), Biochim. Biophys. Acta, 410, 130-134.
[Alsen 1975] Alsen, C.; Bertram, U.; Gersteuer, T.; Ohnesorge, F.K. Studies on acetylcholinesterase and cholinesterase covalently bound to polymaleinic anhydride (1975), Biochim. Biophys. Acta, 377, 297-302.
[Lockridge 1978] Lockridge, O.; La Du, B.N. Comparison of atypical and usual human serum cholinesterase (1978), J. Biol. Chem., 253, 361-366.
[Vigny 1978] Vigny, M.; Gisiger, V.; Massoulie, J. Nonspecific cholinesterase and acetylcholinesterase in rat tissues: molecular forms, structural and catalytic properties, and significance of the two enzymes (1978), Proc. Natl. Acad. Sci. USA, 75, 2588-2592.
[Saeed 1980] Saeed, A.; De Boeck, St.; Debruyne, I.; Wouters, J.; Stockx, J. Hen's egg yolk cholinesterase (1980), Biochim. Biophys. Acta, 614, 389-399.
[Rush 1980] Rush, R.S.; Main, A.R.; Miller, S.K.; Kilpatrick, B.F. Resolution and purification of two monomeric butyrylcholinesterases from rabbit liver (1980), J. Biol. Chem., 255, 7155-7160.
[Brown 1981] Brown, S.S.; Kalow, W.; Pilz, W.; Whittaker, M.; Woronick, C.L. The plasma cholinesterase: a new perspective (1981), Adv. Clin. Chem., 22, 1-123.
[Kovacs 1982] Kovacs, K.; Szajani, B.; Boross, L. Preparation and properties of a novel immobilized cholinesterase (1982), J. Appl. Biochem., 4, 11-18.
[Järv 1982] Järv, J.; Speek, M. Reversible inhibition of butyrylcholinesterase with aromatic hydrocarbons (1982), Biochim. Biophys. Acta, 706, 174-178.
[Ralston 1983] Ralston, J.S.; Main, A.R.; Kilpatrick, B.F.; Chasson, A.L. Use of procainamide gels in the purification of human and horse serum cholinesterases (1983), Biochem. J., 211, 243-250.
[Prody 1987] Prody, C.A.; Zevin-Sonkin, D.; Gnatt, A.; Goldberg, O.; Soreq, H. Isolation and characterization of full-length cDNA clones coding for cholinesterase from fetal human tissues (1987), Proc. Natl. Acad. Sci. USA, 84, 3555-3559.
[Masson 1988] Masson, P.; Laurentie, M. Stability of butyrylcholinesterase: thermal inactivation in water and deuterium oxide (1988), Biochim. Biophys. Acta, 957, 111-121.
[Treskatis 1992] Treskatis, S.; Ebert, C.; Layer, P.G. Butyrylcholinesterase from chicken brain is smaller than that from serum: its purification, glycosylation, and membrane association (1992), J. Neurochem., 58, 2236-2247.
[Khattab 1993] Khattab, A.D.; Walker, C.H.; Mackness M.I.; Saphir, P.W. Purification and immunological characterization of pigeon serum butyrylcholinesterase (1993), Biochem. Pharmacol., 45, 991-998.
[Rao 1993] Rao, R.V.; Balasubramanian, A.S. The peptidase activity of human serum butyrylcholinesterase: Studies using monoclonal antibodies and characterization of the peptidase (1993), J. Protein Chem., 12, 103-110.
[Medina 1993] Medina, J.L.; Reinicke, K.; Simpfendrfer, R.; Roa, A.; Oliveros, H.; Bardisa, L.; Rudolph, I. Characterization and distributation of cholinesterase activity in mouse uterine horns: changes in estrous cycle (1993), Comp. Biochem. Physiol. C, 106, 473-478.
[Graham 1995] Graham, S.G.; Crossley, A.W.A. The characteristics of the inhibition of serum cholinesterase by metoclopramide (1995), Eur. J. Clin. Pharmacol., 48, 225-228.
[Bhanumathy 1998] Bhanumathy, C.D.; Rao, R.V.; Balasubramanian, A.S. Serum butyrylcholinesterase of non-human primate shows amine sensitive aryl acyl amidase and metallopeptidase activities and characteristics similar to those of the human serum enzyme (1998), Indian J. Biochem. Biophys., 35, 148-156.
[Golicnik 2002] Golicnik, M.; Sinko, G.; Simeon-Rudolf, V.; Grubic, Z.; Stojan, J. Kinetic Model of ethopropazine Interaction with horse serum butyrylcholinesterase and its docking into the active site (2002), Arch. Biochem. Biophys., 398, 23-31.
[Wierdl 2000] Wierdl, M.; Morton, C.L.; Danks, M.K.; Potter, P.M. Isolation and characterization of a cDNA encoding a horse liver butyrylcholinesterase: evidence for CPT-11 drug activation (2000), Biochem. Pharmacol., 59, 773-781.
[Boeck 2002] Boeck, A.T.; Schopfer, L.M.; Lockridge, O. DNA sequence of butyrylcholinesterase from the rat: expression of the protein and characterization of the properties of rat butyrylcholinesterase (2002), Biochem. Pharmacol., 63, 2101-2110.
[Masson 2001] Masson, P.; Xie, W.; Froment, M.T.; Lockridge, O. Effects of mutations of active site residues and amino acids interacting with the W loop on substrate activation of butyrylcholinesterase (2001), Biochim. Biophys. Acta, 1544, 166-176.
[Platteborze 2000] Platteborze, P.L.; Broomfield, C.A. Expression of biologically active human butyrylcholinesterase in the cabbage looper (Trichoplusia ni) (2000), Biotechnol. Appl. Biochem., 31, 225-229.
[Darvesh 2001] Darvesh, S.; Kumar, R.; Roberts, S.; Walsh, R.; Martin, E. Butyrylcholinesterase-mediated enhancement of the enzymatic activity of trypsin (2001), Cell. Mol. Neurobiol., 21, 285-296.
[Koetzner 2002] Koetzner, L.; Woods, J.H. Characterization of equine butyrylcholinesterase disposition in the mouse (2002), Drug Metab. Dispos., 30, 724-730.
[Nachon 2002] Nachon, F.; Nicolet, Y.; Viguie, N.; Masson, P.; Fontecilla-Camps, J.C.; Lockridge, O. Engineering of a monomeric and low-glycosylated form of human butyrylcholinesterase: expression, purification, characterization and crystallization (2002), Eur. J. Biochem., 269, 630-637.
[Masson 2003] Masson, P.; Nachon, F.; Bartels, C.F.; Froment, M.T.; Ribes, F.; Matthews, C.; Lockridge, O. High activity of human butyrylcholinesterase at low pH in the presence of excess butyrylthiocholine (2003), Eur. J. Biochem., 270, 315-324.
[Saxena 2003] Saxena, A.; Fedorko, J.M.; Vinayaka, C.R.; Medhekar, R.; Radic, Z.; Taylor, P.; Lockridge, O.; Doctor, B.P. Aromatic amino-acid residues at the active and peripheral anionic sites control the binding of E2020 (Aricept) to cholinesterases (2003), Eur. J. Biochem., 270, 4447-4458.
[Primozic 2003] Primozic, I.; Hrenar, T.; Tomic, S.; Meic, Z. Stereoselective hydrolysis of quaternary quinuclidinium benzoates catalyzed by butyrylcholinesterase (2003), Eur. J. Org. Chem., 2003, 295-301.
[Rozengart 2002] Rozengart, E.V.; Basova, N.E.; Suvorov, A.A.; Khovanskikh, A.E. Indophenol chromogenic substrates of cholinesterases of different origin (2002), J. Evol. Biochem. Physiol., 38, 16-23.
[Altamirano 2000] Altamirano, C.V.; Bartels, C.F.; Lockridge, O. The butyrylcholinesterase K-variant shows similar cellular protein turnover and quaternary interaction to the wild-type enzyme (2000), J. Neurochem., 74, 869-877.
[Cengiz 2002] Cengiz, D.; Cokugras, A.N.; Tezcan, E.F. A new perspective on thermal inactivation kinetics of human serum butyrylcholinesterase (2002), J. Protein Chem., 21, 145-149.
[Sun 2002] Sun, H.; Pang, Y.P.; Lockridge, O.; Brimijoin, S. Re-engineering butyrylcholinesterase as a cocaine hydrolase (2002), Mol. Pharmacol., 62, 220-224.
[Ashani 2004] Ashani, Y.; Segev, O.; Balan, A. The effect of fluoride on the scavenging of organophosphates by human butyrylcholinesterase in buffer solutions and human plasma (2004), Toxicol. Appl. Pharmacol., 194, 90-99.
[Dave 2000] Dave, K.R.; Syal, A.R.; Katyare, S.S. Tissue cholinesterases. A comparative study of their kinetic properties (2000), Z. Naturforsch. C, 55, 100-108.
[Bailey 2005] Bailey, D.N.; Briggs, J.R. Studies of the inhibition of serum pseudocholinesterase activity in vitro by commonly used drugs (2005), Am. J. Clin. Pathol., 124, 226-228.
[Zhan 2005] Zhan, C.G.; Gao, D. Catalytic mechanism and energy barriers for butyrylcholinesterase-catalyzed hydrolysis of cocaine (2005), Biophys. J., 89, 3863-3872.
[Lin 2005] Lin, G.; Lee, Y.R.; Liu, Y.C.; Wu, Y.G. Ortho effects for inhibition mechanisms of butyrylcholinesterase by o-substituted phenyl N-butyl carbamates and comparison with acetylcholinesterase, cholesterol esterase, and lipase (2005), Chem. Res. Toxicol., 18, 1124-1131.
[Rozengart 2004] Rozengart, E.V.; Basova, N.E. Elementorganic bisonium reversible inhibitors of different cholinesterases (2004), Dokl. Biochem. Biophys., 395, 99-103.
[Masson 2004b] Masson, P.; Bec, N.; Froment, M.T.; Nachon, F.; Balny, C.; Lockridge, O.; Schopfer, L.M. Rate-determining step of butyrylcholinesterase-catalyzed hydrolysis of benzoylcholine and benzoylthiocholine. Volumetric study of wild-type and D70G mutant behavior (2004), Eur. J. Biochem., 271, 1980-1990.
[Chiou 2005] Chiou, S.Y.; Lai, G.W.; Tsai, Y.H.; Lee, Y.R.; Lin, L.Y.; Lin, G.L. Kinetics and mechanisms of acetylcholinesterase and butyrylcholinesterase inhibition by cardiovascular drugs and benzodiazepines (2005), J. Chin. Chem. Soc., 52, 843-848.
[Ngamelue 2007] Ngamelue, M.N.; Homma, K.; Lockridge, O.; Asojo, O.A. Crystallization and X-ray structure of full-length recombinant human butyrylcholinesterase (2007), Acta Crystallogr. Sect. F, 63, 723-727.
[Schallreuter 2007] Schallreuter, K.U.; Gibbons, N.C.; Elwary, S.M.; Parkin, S.M.; Wood, J.M. Calcium-activated butyrylcholinesterase in human skin protects acetylcholinesterase against suicide inhibition by neurotoxic organophosphates (2007), Biochem. Biophys. Res. Commun., 355, 1069-1074.
[Piazzi 2007] Piazzi, L.; Belluti, F.; Bisi, A.; Gobbi, S.; Rizzo, S.; Bartolini, M.; Andrisano, V.; Recanatini, M.; Rampa, A. Cholinesterase inhibitors: SAR and enzyme inhibitory activity of 3-[omega-(benzylmethylamino)alkoxy]xanthen-9-ones (2007), Bioorg. Med. Chem., 15, 575-585.
[Boopathy 2007] Boopathy, R.; Rajesh, R.V.; Darvesh, S.; Layer, P.G. Human serum cholinesterase from liver pathological samples exhibit highly elevated aryl acylamidase activity (2007), Clin. Chim. Acta, 380, 151-156.
[Chiou 2007] Chiou, S.Y.; Wu, Y.G.; Lin, Y.F.; Lin, L.Y.; Lin, G. Substrate activation of butyrylcholinesterase and substrate inhibition of acetylcholinesterase by 3,3-dimethylbutyl-N-n-butylcarbamate and 2-trimethylsilyl-ethyl-N-n-butylcarbamate (2007), J. Biochem. Mol. Toxicol., 21, 24-31.
[Rozengart 2007] Rozengart, E.V.; Basova, N.E.; Suvorov, A.A. How thionphosphonates inhibit activity of different cholinesterases (2007), J. Evol. Biochem. Physiol., 43, 164-173.
[Ko 2007] Ko, S.O.; Kim, T.H.; Lee, H.K.; Lee, J.C.; Cho, E.S. Temporospatial localization of acetylcholinesterase activity in the dental epithelium during mouse tooth development (2007), Life Sci., 81, 1235-1240.
[Jung 2007] Jung, J.H.; Addison, R.F.; Shim, W.J. Characterization of cholinesterases in marbled sole, Limanda yokohamae, and their inhibition in vitro by the fungicide iprobenfos (2007), Mar. Environ. Res., 63, 471-478.
[Kamal 2007] Kamal, M.A.; Klein, P.; Luo, W.; Li, Y.; Holloway, H.W.; Tweedie, D.; Greig, N.H. Kinetics of human serum butyrylcholinesterase inhibition by a novel experimental alzheimer therapeutic, dihydrobenzodioxepine cymserine (2007), Neurochem. Res., 33, 745-753.
[Chiou 2008] Chiou, S.Y.; Wu, Y.G.; Lin, G. Activation mechanisms of butyrylcholinesterase by 2,4,6-trinitrotoluene, 3,3-dimethylbutyl-N-n-butylcarbamate, and 2-trimethylsilyl-ethyl-N-n-butylcarbamate (2008), Appl. Biochem. Biotechnol., 150, 337-344.
[Yuecel 2008] Yuecel, Y.Y.; Tacal, O.; Ozer, I. Comparative effects of cationic triarylmethane, phenoxazine and phenothiazine dyes on horse serum butyrylcholinesterase (2008), Arch. Biochem. Biophys., 478, 201-205.
[Pan 2008] Pan, L.; Tan, J.H.; Hou, J.Q.; Huang, S.L.; Gu, L.Q.; Huang, Z.S. Design, synthesis and evaluation of isaindigotone derivatives as acetylcholinesterase and butyrylcholinesterase inhibitors (2008), Bioorg. Med. Chem. Lett., 18, 3790-3793.
[Massoulie 2008] Massoulie, J.; Perrier, N.; Noureddine, H.; Liang, D.; Bon, S. Old and new questions about cholinesterases (2008), Chem. Biol. Interact., 175, 30-44.
[Geyer 2008] Geyer, B.C.; Woods, R.R.; Mor, T.S. Increased organophosphate scavenging in a butyrylcholinesterase mutant (2008), Chem. Biol. Interact., 175, 376-379.
[Jun 2008] Jun, D.; Musilova, L.; Kuca, K.; Kassa, J.; Bajgar, J. Potency of several oximes to reactivate human acetylcholinesterase and butyrylcholinesterase inhibited by paraoxon in vitro (2008), Chem. Biol. Interact., 175, 421-424.
[Gao 2008] Gao, Y.; LaFleur, D.; Shah, R.; Zhao, Q.; Singh, M.; Brimijoin, S. An albumin-butyrylcholinesterase for cocaine toxicity and addiction: catalytic and pharmacokinetic properties (2008), Chem. Biol. Interact., 175, 83-87.
[Anglister 2008] Anglister, L.; Etlin, A.; Finkel, E.; Durrant, A.R.; Lev-Tov, A. Cholinesterases in development and disease (2008), Chem. Biol. Interact., 175, 92-100.
[Grigoryan 2008b] Grigoryan, H.A.; Hambardzumyan, A.A.; Mkrtchyan, M.V.; Topuzyan, V.O.; Halebyan, G.P.; Asatryan, R.S. alpha,beta -Dehydrophenylalanine choline esters, a new class of reversible inhibitors of human acetylcholinesterase and butyrylcholinesterase (2008), Chem. -Biol. Interact., 171, 108-116.
[Rizzo 2009] Rizzo, S.; Cavalli, A.; Ceccarini, L.; Bartolini, M.; Belluti, F.; Bisi, A.; Andrisano, V.; Recanatini, M.; Rampa, A. Structure-activity relationships and binding mode in the human acetylcholinesterase active site of pseudo-irreversible inhibitors related to xanthostigmine (2009), ChemMedChem, 4, 670-679.
[Belluti 2008] Belluti, F.; Piazzi, L.; Bisi, A.; Gobbi, S.; Bartolini, M.; Cavalli, A.; Valenti, P.; Rampa, A. Design, synthesis, and evaluation of benzophenone derivatives as novel acetylcholinesterase inhibitors (2008), Eur. J. Med. Chem., 44, 1341-1348.
[Jia 2008] Jia, P.; Sheng, R.; Zhang, J.; Fang, L.; He, Q.; Yang, B.; Hu, Y. Design, synthesis and evaluation of galanthamine derivatives as acetylcholinesterase inhibitors (2008), Eur. J. Med. Chem., 44, 772-784.
[Ahmed 2008] Ahmed, M.; Batista, J.; Rocha, T.; Mazzanti, C.M.; Hassan, W.; Morsch, V.M.; Loro, V.L.; Thome, G.; Schetinger, M.R. Comparative study of the inhibitory effect of antidepressants on cholinesterase activity in Bungarus sindanus (krait) venom, human serum and rat striatum (2008), J. Enzyme Inhib. Med. Chem., 23, 912-917.
[Al-Aboudi 2008] Al-Aboudi, A.; Odeh, H.; Khalid, A.; Naz, Q.; Choudhary, M.I. Butyrylcholinesterase inhibitory activity of testosterone and some of its metabolites (2008), J. Enzyme Inhib. Med. Chem., 24, 553-558.
[Darvesh 2008] Darvesh, S.; Darvesh, K.V.; McDonald, R.S.; Mataija, D.; Walsh, R.; Mothana, S.; Lockridge, O.; Martin, E. Carbamates with differential mechanism of inhibition toward acetylcholinesterase and butyrylcholinesterase (2008), J. Med. Chem., 51, 4200-4212.
[Carolan 2008] Carolan, C.G.; Dillon, G.P.; Gaynor, J.M.; Reidy, S.; Ryder, S.A.; Khan, D.; Marquez, J.F.; Gilmer, J.F. Isosorbide-2-carbamate esters: potent and selective butyrylcholinesterase inhibitors (2008), J. Med. Chem., 51, 6400-6409.
[Podoly 2008] Podoly, E.; Bruck, T.; Diamant, S.; Melamed-Book, N.; Weiss, A.; Huang, Y.; Livnah, O.; Langermann, S.; Wilgus, H.; Soreq, H. Human recombinant butyrylcholinesterase purified from the milk of transgenic goats interacts with beta-amyloid fibrils and suppresses their formation in vitro (2008), Neurodegener. Dis., 5, 232-236.
[Mikami 2008] Mikami, L.R.; Wieseler, S.; Souza, R.L.; Schopfer, L.M.; Nachon, F.; Lockridge, O.; Chautard-Freire-Maia, E.A. Five new naturally occurring mutations of the BCHE gene and frequencies of 12 butyrylcholinesterase alleles in a Brazilian population (2008), Pharmacogenet. Genomics, 18, 213-218.
[Saxena 2008] Saxena, A.; Luo, C.; Doctor, B.P. Developing procedures for the large-scale purification of human serum butyrylcholinesterase (2008), Protein Expr. Purif., 61, 191-196.
[Kolarich 2008] Kolarich, D.; Weber, A.; Pabst, M.; Stadlmann, J.; Teschner, W.; Ehrlich, H.; Schwarz, H.P.; Altmann, F. Glycoproteomic characterization of butyrylcholinesterase from human plasma (2008), Proteomics, 8, 254-263.
[Worek 2008] Worek, F.; Aurbek, N.; Wetherell, J.; Pearce, P.; Mann, T.; Thiermann, H. Inhibition, reactivation and aging kinetics of highly toxic organophosphorus compounds: Pig versus minipig acetylcholinesterase (2008), Toxicology, 244, 35-41.
[Orhan 2008b] Orhan, I.; Tosun, F.; Sener, B. Coumarin, anthroquinone and stilbene derivatives with anticholinesterase activity (2008), Z. Naturforsch. C, 63, 366-370.
[Orhan 2008c] Orhan, I.; Kartal, M.; Kan, Y.; Sener, B. Activity of essential oils and individual components against acetyl- and butyrylcholinesterase (2008), Z. Naturforsch. C, 63, 547-553.
[Debord 2009] Debord, J.; Harel, M.; Verneuil, B.; Bollinger, J.; Dantoine, T. Microcalorimetric study of the inhibition of butyrylcholinesterase by paraoxon (2009), Anal. Biochem., 389, 97-101.
[Jung 2009] Jung, H.A.; Lee, E.J.; Kim, J.S.; Kang, S.S.; Lee, J.H.; Min, B.S.; Choi, J.S. Cholinesterase and BACE1 inhibitory diterpenoids from Aralia cordata (2009), Arch. Pharm. Res., 32, 1399-1408.
[Musilek 2010] Musilek, K.; Komloova, M.; Zavadova, V.; Holas, O.; Hrabinova, M.; Pohanka, M.; Dohnal, V.; Nachon, F.; Dolezal, M.; Kuca, K.; Jung, Y.S. Preparation and in vitro screening of symmetrical bispyridinium cholinesterase inhibitors bearing different connecting linkage-initial study for Myasthenia gravis implications (2010), Bioorg. Med. Chem. Lett., 20, 1763-1766.
[Katalinic 2010] Katalinic, M.; Rusak, G.; Domacinovic Barovic, J.; Sinko, G.; Jelic, D.; Antolovic, R.; Kovarik, Z. Structural aspects of flavonoids as inhibitors of human butyrylcholinesterase (2010), Eur. J. Med. Chem., 45, 186-192.
[Orhan 2009] Orhan, I.; Senol, F.; Kartal, M.; Dvorska, M.; Zemlicka, M.; Smejkal, K.; Mokry, P. Cholinesterase inhibitory effects of the extracts and compounds of Maclura pomifera (Rafin.) Schneider (2009), Food Chem. Toxicol., 47, 1747-1751.
[Takahashi 2010] Takahashi, J.; Hijikuro, I.; Kihara, T.; Murugesh, M.; Fuse, S.; Tsumura, Y.; Akaike, A.; Niidome, T.; Takahashi, T.; Sugimoto, H. Design, synthesis and evaluation of carbamate-modified (-)-N1-phenethylnorphysostigmine derivatives as selective butyrylcholinesterase inhibitors (2010), Bioorg. Med. Chem. Lett., 20, 1721-1723.
[Schulze 2010] Schulze, M.; Siol, O.; Decker, M.; Lehmann, J. Bivalent 5,8,9,13b-tetrahydro-6H-isoquino[1,2-a]isoquinolines and -isoquinolinium salts: Novel heterocyclic templates for butyrylcholinesterase inhibitors (2010), Bioorg. Med. Chem. Lett., 20, 2946-2949.
[Huang 2010] Huang, L.; Luo, Z.; He, F.; Lu, J.; Li, X. Synthesis and biological evaluation of a new series of berberine derivatives as dual inhibitors of acetylcholinesterase and butyrylcholinesterase (2010), Bioorg. Med. Chem., 18, 4475-4484.
[Chen 2011] Chen, X.; Tikhonova, I.G.; Decker, M. Probing the mid-gorge of cholinesterases with spacer-modified bivalent quinazolinimines leads to highly potent and selective butyrylcholinesterase inhibitors (2011), Bioorg. Med. Chem., 19, 1222-1235.
[Moralev 2010] Moralev, S.N.; Tikhonov, D.B. Investigation of structure-activity relationships in organophosphates-cholinesterase interaction using docking analysis (2010), Chem. Biol. Interact., 187, 153-156.
[Valbonesi 2011] Valbonesi, P.; Brunelli, F.; Mattioli, M.; Rossi, T.; Fabbri, E. Cholinesterase activities and sensitivity to pesticides in different tissues of silver European eel, Anguilla anguilla (2011), Comp. Biochem. Physiol. C, 154, 353-359.
[Rozengart 2010] Rozengart, E.; Basova, N. Activatory effect of substrates on the cholinesterase catalysis (2010), Dokl. Biochem. Biophys., 430, 7-10.
[Basova 2010] Basova, N.; Rozengart, E. How various substrates activate the process of enzymatic hydrolysis by different cholinesterases (2010), J. Evol. Biochem. Physiol., 46, 580-584.
[Xue 2011] Xue, L.; Ko, M.; Tong, M.; Yang, W.; Hou, S.; Fang, L.; Liu, J.; Zheng, F.; Woods, J.; Tai, H.; Zhan, C. Design, preparation, and characterization of high-activity mutants of human butyrylcholinesterase specific for detoxification of cocaine (2011), Mol. Pharmacol., 79, 290-297.
[Dingova 2014] Dingova, D.; Leroy, J.; Check, A.; Garaj, V.; Krejci, E.; Hrabovska, A. Optimal detection of cholinesterase activity in biological samples: Modifications to the standard Ellmans assay (2014), Anal. Biochem., 462, 67-75.
[Masson 2012] Masson, P. Time-dependent kinetic complexities in cholinesterase-catalyzed reactions (2012), Biochemistry, 77, 1147-1161.
[Trovaslet 2013] Trovaslet, M.; Trapp, M.; Weik, M.; Nachon, F.; Masson, P.; Tehei, M.; Peters, J. Relation between dynamics, activity and thermal stability within the cholinesterase family (2013), Chem. Biol. Interact., 203, 14-18.
[Wamser 2013] Wamser, M.N.; Leite, E.F.; Ferreira, V.V.; Delwing-de Lima, D.; da Cruz, J.G.; Wyse, A.T.; Delwing-Dal Magro, D. Effect of hypoxanthine, antioxidants and allopurinol on cholinesterase activities in rats (2013), J. Neural Transm., 120, 1359-1367.
[Vinsova 2014] Vinsova, J.; Kratky, M.; Komloova, M.; Dadapeer, E.; Stepankova, S.; Vorcakova, K.; Stolarikova, J. Diethyl 2-(phenylcarbamoyl)phenyl phosphorothioates: synthesis, antimycobacterial activity and cholinesterase inhibition (2014), Molecules, 19, 7152-7168.
[Torres 2012] Torres, J.M.; Lira, A.F.; Silva, D.R.; Guzzo, L.M.; SantAnna, C.M.; Kuemmerle, A.E.; Rumjanek, V.M. Structural insights into cholinesterases inhibition by harmane beta-carbolinium derivatives: A kinetics-molecular modeling approach (2012), Phytochemistry, 81, 24-30.
[Ali 2018] Ali, M.Y.; Seong, S.H.; Jung, H.A.; Jannat, S.; Choi, J.S. Kinetics and molecular docking of dihydroxanthyletin-type coumarins from Angelica decursiva that inhibit cholinesterase and BACE1 (2018), Arch. Pharm. Res., 41, 753-764 .
[Hagstrom 2018] Hagstrom, D.; Zhang, S.; Ho, A.; Tsai, E.S.; Radic, Z.; Jahromi, A.; Kaj, K.J.; He, Y.; Taylor, P.; Collins, E.S. Planarian cholinesterase molecular and functional characterization of an evolutionarily ancient enzyme to study organophosphorus pesticide toxicity (2018), Arch. Toxicol., 92, 1161-1176 .
[Alkanaimsh 2019] Alkanaimsh, S.; Corbin, J.; Kailemia, M.; Karuppanan, K.; Rodriguez, R.; Lebrilla, C.; McDonald, K.; Nandi, S. Purification and site-specific N-glycosylation analysis of human recombinant butyrylcholinesterase from Nicotiana benthamiana (2019), Biochem. Eng. J., 142, 58-67 .
[Pope 2015] Pope, C.; Uchea, C.; Flynn, N.; Poindexter, K.; Geng, L.; Brimijoin, W.S.; Hartson, S.; Ranjan, A.; Ramsey, J.D.; Liu, J. In vitro characterization of cationic copolymer-complexed recombinant human butyrylcholinesterase (2015), Biochem. Pharmacol., 98, 531-539 .
[Fogle 2016] Fogle, E.J.; Marlier, J.F.; Stillman, A.; Gao, X.; Rao, Y.; Robins, L.I. An investigation into the butyrylcholinesterase-catalyzed hydrolysis of formylthiocholine using heavy atom kinetic isotope effects (2016), Bioorg. Chem., 65, 57-60 .
[Sultana 2017] Sultana, N.; Sarfraz, M.; Tanoli, S.T.; Akram, M.S.; Sadiq, A.; Rashid, U.; Tariq, M.I. Synthesis, crystal structure determination, biological screening and docking studies of N1-substituted derivatives of 2,3-dihydroquinazolin-4(1H)-one as inhibitors of cholinesterases (2017), Bioorg. Chem., 72, 256-267 .
[Wieckowska 2015] Wieckowska, A.; Wieckowski, K.; Bajda, M.; Brus, B.; Salat, K.; Czerwinska, P.; Gobec, S.; Filipek, B.; Malawska, B. Synthesis of new N-benzylpiperidine derivatives as cholinesterase inhibitors with beta-amyloid anti-aggregation properties and beneficial effects on memory in vivo (2015), Bioorg. Med. Chem., 23, 2445-2457 .
[Liu 2017] Liu, Z.; Fang, L.; Zhang, H.; Gou, S.; Chen, L. Design, synthesis and biological evaluation of multifunctional tacrine-curcumin hybrids as new cholinesterase inhibitors with metal ions-chelating and neuroprotective property (2017), Bioorg. Med. Chem., 25, 2387-2398 .
[Mohammed 2017] Mohammed, A.; Sneathen, J.; Frojen, S.G.; Kuo, L.; Dupureur, C.M. Stereospecific cholinesterase inhibition by O,S-diethylphenylphosphonothioate (2017), Bioorg. Med. Chem., 25, 3053-3058 .
[Nakayama 2017] Nakayama, K.; Schwans, J.P.; Sorin, E.J.; Tran, T.; Gonzalez, J.; Arteaga, E.; McCoy, S.; Alvarado, W. Synthesis, biochemical evaluation, and molecular modeling studies of aryl and arylalkyl di-n-butyl phosphates, effective butyrylcholinesterase inhibitors (2017), Bioorg. Med. Chem., 25, 3171-3181 .
[Corbin 2018] Corbin, J.M.; Kailemia, M.J.; Cadieux, C.L.; Alkanaimsh, S.; Karuppanan, K.; Rodriguez, R.L.; Lebrilla, C.B.; Cerasoli, D.M.; McDonald, K.A.; Nandi, S. Purification, characterization, and N-glycosylation of recombinant butyrylcholinesterase from transgenic rice cell suspension cultures (2018), Biotechnol. Bioeng., 115, 1301-1310 .
[Begum 2018] Begum, S.; Nizami, S.S.; Mahmood, U.; Masood, S.; Iftikhar, S.; Saied, S. In-vitro evaluation and in-silico studies applied on newly synthesized amide derivatives of N-phthaloylglycine as butyrylcholinesterase (BChE) inhibitors (2018), Comput. Biol. Chem., 74, 212-217 .
[Albendin 2017] Albendin, G.; Arellano, J.M.; Manuel-Vez, M.P.; Sarasquete, C.; Arufe, M.I. Characterization and in vitro sensitivity of cholinesterases of gilthead seabream (Sparus aurata) to organophosphate pesticides (2017), Fish Physiol. Biochem., 43, 455-464 .
[Lockridge 2018] Lockridge, O.; David, E.; Schopfer, L.M.; Masson, P.; Brazzolotto, X.; Nachon, F. Purification of recombinant human butyrylcholinesterase on Hupresin? (2018), J. Chromatogr. B, 1102-1103, 109-115 .
[Kosak 2018] Kosak, U.; Brus, B.; Knez, D.; Zakelj, S.; Trontelj, J.; Pislar, A.; Sink, R.; Jukic, M.; Zivin, M.; Podkowa, A.; Nachon, F.; Brazzolotto, X.; Stojan, J.; Kos, J.; Coquelle, N.; Salat, K.; Colletier, J.P.; Gobec, S. The magic of crystal structure-based inhibitor optimization development of a butyrylcholinesterase inhibitor with picomolar affinity and in vivo activity (2018), J. Med. Chem., 61, 119-139 .
[Ali 2017] Ali, M.Y.; Seong, S.H.; Reddy, M.R.; Seo, S.Y.; Choi, J.S.; Jung, H.A. Kinetics and molecular docking studies of 6-formyl umbelliferone isolated from Angelica decursiva as an inhibitor of cholinesterase and BACE1 (2017), Molecules, 22, 1604-1616 .
[Petrov 2018] Petrov, K.A.; Kharlamova, A.D.; Lenina, O.A.; Nurtdinov, A.R.; Sitdykova, M.E.; Ilyin, V.I.; Zueva, I.V.; Nikolsky, E.E. Specific inhibition of acetylcholinesterase as an approach to decrease muscarinic side effects during myasthenia gravis treatment (2018), Sci. Rep., 8, 304 .